SynGO synapse annotation of Lrrtm1
GO-CAM causal activity model. Organism: Rattus norvegicus.
Rationale: Fig. 6; LRRTM1 mediate postsynaptic differenziation Literal: "The antibody-coated beads induced robust clustering of YFP-LRRTMs at nonsynaptic sites (sites lacking VGLUT1 or VGAT) on the dendrites. Such artificial clustering of YFP-LRRTMs resulted in coclustering of the glutamatergic postsynaptic proteins NMDA receptor essential subunit NR1 (Figures 6A and 6B)," 8/6/2017 Pim - Postsynaptic density is inferred form aggregation of both NR1 and PSD95 proteins, markers of synaptic densities.. Experimental description: Rat YFP-LRRTM1 overexpression in rat hippocampal neurons and COS cells was used Literal "Cloning full-length LRRTMs Full length cDNAs for LRRTMs were made using RT-PCR from p11 rat brain total RNA."

Annotated activities:
1. activity of Lrrtm1 [PMID 19285470]
   part of: regulation of postsynaptic density assembly (occurs in glutamatergic synapse (part of hippocampal formation)) [PMID 19285470]

Gene products: Lrrtm1